# PRDM1 (PR/SET domain 1)

Organism: Homo sapiens
Source: CollecTRI
Content: signed transcription factor to target gene interactions collected from curated and text-mined resources

Activated targets (8):
- CSF2 (colony stimulating factor 2): CytReg; PMID 26750311
- GZMB (granzyme B): GEREDB; PMID 17182561
- IL10 (interleukin 10): CytReg, ExTRI; PMID 21378976, 25073792
- IL17F (interleukin 17F): CytReg; PMID 26750311
- IL2RA (interleukin 2 receptor subunit alpha): ExTRI, GEREDB; PMID 17182561, 24120360
- PMAIP1 (phorbol-12-myristate-13-acetate-induced protein 1): ExTRI, NTNU curated; PMID 20530581
- TNFRSF17 (TNF receptor superfamily member 17): ExTRI, GEREDB; PMID 20339926
- XBP1 (X-box binding protein 1): GEREDB; PMID 12150891, 16824134

Repressed targets (27):
- PRKDC (protein kinase, DNA-activated, catalytic subunit): GEREDB; PMID 12150891
- FOS (Fos proto-oncogene, AP-1 transcription factor subunit): ExTRI, NTNU curated; PMID 18725523
- PCNA (proliferating cell nuclear antigen): ExTRI, NTNU curated, TRRUST; PMID 20530581
- NR5A2 (nuclear receptor subfamily 5 group A member 2): GEREDB; PMID 17923694
- NLRP12 (NLR family pyrin domain containing 12): ExTRI, NTNU curated; PMID 19234190
- CCL8 (C-C motif chemokine ligand 8): CytReg; PMID 24477914
- IL6 (interleukin 6): CytReg, ExTRI; PMID 19915049
- IL2 (interleukin 2): ExTRI, GEREDB; PMID 17182561, 18725523, 22585398, 23129528, 24019486, 9110979
- IFNB1 (interferon beta 1): CytReg, ExTRI, NTNU curated; PMID 14985713, 15494505, 24140069, 9887105
- LMO2 (LIM domain only 2): TRRUST; PMID 21722313
- CD4 (CD4 molecule): ExTRI, GEREDB; PMID 18370921, 23129528, 23349024
- CIITA (class II major histocompatibility complex transactivator): ExTRI, GEREDB, SIGNOR, TRRUST; PMID 11101876, 11279146, 12626569, 16765445, 16982896, 17300840, 21216962, 23789844
- PAX5 (paired box 5): ExTRI, SIGNOR; PMID 12052884
- GCSAM (germinal center associated signaling and motility): TRRUST; PMID 21722313
- IFNG (interferon gamma): ExTRI, GEREDB, NTNU curated; PMID 18025207, 18684923, 19828629, 20944005, 22585398, 24584090
- TBX21 (T-box transcription factor 21): ExTRI, NTNU curated; PMID 18684923
- MYC (MYC proto-oncogene, bHLH transcription factor): DoRothEA-A, ExTRI, NTNU curated, SIGNOR, TRRUST; PMID 10713181, 11279146, 12032779, 12626569
- IFNL1 (interferon lambda 1): ExTRI, NTNU curated; PMID 22058416, 24140069
- SOX6 (SRY-box transcription factor 6): ExTRI, NTNU curated; PMID 18535625
- ESR1 (estrogen receptor 1): GEREDB; PMID 19433448
- TP53 (tumor protein p53): ExTRI, NTNU curated; PMID 17264218
- BCL6 (BCL6 transcription repressor): ExTRI, NTNU curated; PMID 18684923, 20368579
- STAT6 (signal transducer and activator of transcription 6): GEREDB; PMID 12150891
- XRCC6 (X-ray repair cross complementing 6): GEREDB; PMID 12150891
- FCER2 (Fc epsilon receptor II): SIGNOR; PMID 11342629
- CHRD (chordin): GEREDB; PMID 15623803
- RSAD2 (radical S-adenosyl methionine domain containing 2): GEREDB; PMID 16849320

Targets with no sign in the literature, counted as activated by default (33):
- FASTK (Fas activated serine/threonine kinase): ExTRI; PMID 18948093
- CXCR5 (C-X-C motif chemokine receptor 5): ExTRI; PMID 19234190, 22406686
- IL5 (interleukin 5): ExTRI; PMID 18250192
- GHRHR (growth hormone releasing hormone receptor): ExTRI; PMID 23162130
- SNCA (synuclein alpha): ExTRI; PMID 24590765
- HLA-E (major histocompatibility complex, class I, E): ExTRI; PMID 17300840
- TFAP2C (transcription factor AP-2 gamma): ExTRI; PMID 19776388
- IFNA1 (interferon alpha 1): ExTRI; PMID 1851123, 19828629
- IDO1 (indoleamine 2,3-dioxygenase 1): ExTRI; PMID 19828629
- ID3 (inhibitor of DNA binding 3): ExTRI; PMID 22057288
- TNFSF11 (TNF superfamily member 11): ExTRI; PMID 20133620
- CAMK4 (calcium/calmodulin dependent protein kinase IV): ExTRI; PMID 17300840
- MKI67 (marker of proliferation Ki-67): ExTRI, NTNU curated, TRRUST; PMID 20530581
- PSMB8 (proteasome 20S subunit beta 8): ExTRI; PMID 18025207
- PRPH2 (peripherin 2): ExTRI; PMID 20463215
- EHMT2 (euchromatic histone lysine methyltransferase 2): ExTRI; PMID 14985713
- TSPOAP1 (TSPO associated protein 1): ExTRI; PMID 19915049
- BMP5 (bone morphogenetic protein 5): ExTRI; PMID 23054396
- SPOCK1 (SPARC (osteonectin), cwcv and kazal like domains proteoglycan 1): ExTRI; PMID 22820162
- CD40 (CD40 molecule): ExTRI; PMID 15152264
- TNF (tumor necrosis factor): ExTRI; PMID 20944005
- PRDM1 (PR/SET domain 1): ExTRI; PMID 12165517, 17046816, 17682124, 18535625, 18583325, 18725523, 19776388, 19828640, 20064451, 20176957, 24637363, 9110979
- VSX2 (visual system homeobox 2): ExTRI; PMID 20463215
- SDC1 (syndecan 1): ExTRI, GEREDB; PMID 16623766, 9687529
- CCL2 (C-C motif chemokine ligand 2): CytReg, ExTRI, SIGNOR; PMID 19915049
- CD27 (CD27 molecule): ExTRI; PMID 24120360
- MIR21 (microRNA 21): ExTRI; PMID 22634616
- SUMO1 (small ubiquitin like modifier 1): ExTRI; PMID 22555612
- DUSP16 (dual specificity phosphatase 16): ExTRI; PMID 17846422
- ZFP1 (ZFP1 zinc finger protein): ExTRI; PMID 12626569
- YY1 (YY1 transcription factor): ExTRI; PMID 10713181
- WNT8A (Wnt family member 8A): ExTRI; PMID 16289024
- HSPA5 (heat shock protein family A (Hsp70) member 5): ExTRI; PMID 24821775
